chlorophyll a2 biosynthesis (MetaCyc pathway; reactions matched in BKMS-react)

- chlorophyll synthase (EC 2.5.1.62) [Arabidopsis thaliana CHLG]: chlorophyllide a2 + phytyl diphosphate + H+ = chlorophyll a2 + diphosphate
   note: natural substrates
   ids: MetaCyc RXN-21286
Gene names in square brackets are Swiss-Prot proteins with that EC number.